L-histidine biosynthesis in Leuconostoc mesenteroides subsp. mesenteroides (strain ATCC 8293 / DSM 20343 / BCRC 11652 / CCM 1803 / JCM 6124 / NCDO 523 / NBRC 100496 / NCIMB 8023 / NCTC 12954 / NRRL B-1118 / 37Y)

Class: Amino-acid biosynthesis

Sub-pathway: L-histidine from 5-phospho-alpha-D-ribose 1-diphosphate
Step 2 of 9: Phosphoribosyl-ATP pyrophosphatase, gene hisE (LEUM_1548), UniProt Q03VY2, EC 3.6.1.31
  1-(5-phospho-beta-D-ribosyl)-ATP + H2O = 1-(5-phospho-beta-D-ribosyl)-5'-AMP + diphosphate + H(+) [RHEA:22828]
  Location: Cytoplasm
  Evidence for the pathway: by sequence model
Step 4 of 9: 1-(5-phosphoribosyl)-5-[(5-phosphoribosylamino)methylideneamino] imidazole-4-carboxamide isomerase, gene hisA (LEUM_1551), UniProt Q03VX9, EC 5.3.1.16
  1-(5-phospho-beta-D-ribosyl)-5-[(5-phospho-beta-D-ribosylamino)methylideneamino]imidazole-4-carboxamide = 5-[(5-phospho-1-deoxy-D-ribulos-1-ylimino)methylamino]-1-(5-phospho-beta-D-ribosyl)imidazole-4-carboxamide [RHEA:15469]
  Location: Cytoplasm
  Evidence for the pathway: by sequence model
Step 5 of 9: Imidazole glycerol phosphate synthase subunit HisF, gene hisF (LEUM_1550), UniProt Q03VY0, EC 4.3.2.10
  5-[(5-phospho-1-deoxy-D-ribulos-1-ylimino)methylamino]-1-(5-phospho-beta-D-ribosyl)imidazole-4-carboxamide + L-glutamine = D-erythro-1-(imidazol-4-yl)glycerol 3-phosphate + 5-amino-1-(5-phospho-beta-D-ribosyl)imidazole-4-carboxamide + L-glutamate + H(+) [RHEA:24793]
  Location: Cytoplasm
  Evidence for the pathway: by sequence model
Step 6 of 9: Imidazoleglycerol-phosphate dehydratase, gene hisB (LEUM_1553), UniProt Q03VX7, EC 4.2.1.19
  D-erythro-1-(imidazol-4-yl)glycerol 3-phosphate = 3-(imidazol-4-yl)-2-oxopropyl phosphate + H2O [RHEA:11040]
  Location: Cytoplasm
  Evidence for the pathway: by sequence model
Step 7 of 9: Histidinol-phosphate aminotransferase, gene hisC (LEUM_1547), UniProt Q03VY3, EC 2.6.1.9
  L-histidinol phosphate + 2-oxoglutarate = 3-(imidazol-4-yl)-2-oxopropyl phosphate + L-glutamate [RHEA:23744]
  Cofactors: pyridoxal 5'-phosphate
  Evidence for the pathway: by sequence model
